Olfr39 (MGI:MGI:1313142)
Organism: Mus musculus
Type: Gene Ontology causal activity model

Annotated activities:
- Or7d9 acts causally upstream of or within G protein-coupled receptor signaling pathway [sequence alignment: PMID 14611657]
- Or7d9 acts causally upstream of or within sensory perception of smell [sequence alignment: PMID 14611657]
- Or7d9 has olfactory receptor activity [sequence alignment: PMID 14611657]
Other statements:
- Or7d9 (located in membrane) [sequence alignment: PMID 14611657]